1,3-dimethylthiourea
Mus musculus, Comparative Toxicogenomics Database, MeSH C038983

1,3-dimethylthiourea results in decreased expression of mRNA:
- Ccl2, Ccl5 (PMID 11128050)
- Il1b (PMID 7695923)

1,3-dimethylthiourea results in increased expression of mRNA:
- Bcl2l2 (PMID 23384965)

Interactions in context:
- 1,3-dimethylthiourea inhibits the reaction [Puromycin Aminonucleoside results in increased expression of APEX1 protein] (PMID 17035936)
- 1,3-dimethylthiourea inhibits the reaction [Cisplatin results in increased expression of BAX mRNA] (PMID 23384965)
- IL6 gene mutant form inhibits the reaction [1,3-dimethylthiourea results in increased expression of BCL2L2 mRNA] (PMID 23384965)
- 1,3-dimethylthiourea inhibits the reaction [lead acetate results in increased activity of CASP8 protein] (PMID 22033380)
- 1,3-dimethylthiourea inhibits the reaction [Superoxides results in increased expression of CCL2 mRNA] (PMID 8856246)
- 1,3-dimethylthiourea inhibits the reaction [Reactive Oxygen Species results in increased expression of CCL5 mRNA] (PMID 10495789)
- 1,3-dimethylthiourea inhibits the reaction [TNF protein results in increased expression of CCL5 mRNA] (PMID 10495789)
- 1,3-dimethylthiourea inhibits the reaction [Puromycin Aminonucleoside results in increased expression of CDKN1A protein] (PMID 17035936)
- 1,3-dimethylthiourea inhibits the reaction [IL1B protein results in increased expression of CSF2 protein] (PMID 11752025)
- 1,3-dimethylthiourea inhibits the reaction [Lipopolysaccharides results in increased expression of CSF2 protein] (PMID 11752025)
- 1,3-dimethylthiourea inhibits the reaction [Reactive Oxygen Species results in increased expression of CSF2 protein] (PMID 11752025)
- 1,3-dimethylthiourea inhibits the reaction [Tetradecanoylphorbol Acetate results in increased expression of CSF2 protein] (PMID 11752025)
- 1,3-dimethylthiourea inhibits the reaction [Cisplatin results in increased expression of FOS mRNA] (PMID 23384965)
- 1,3-dimethylthiourea inhibits the reaction [[Cisplatin co-treated with IL6 gene mutant form] results in increased expression of HMOX1 mRNA] (PMID 23384965)
- 1,3-dimethylthiourea inhibits the reaction [Cisplatin results in increased expression of HMOX1 mRNA] (PMID 15701814)
- 1,3-dimethylthiourea inhibits the reaction [Urea results in increased expression of HMOX1 mRNA] (PMID 11592956)
- 1,3-dimethylthiourea inhibits the reaction [Reactive Oxygen Species results in increased expression of ICAM1 mRNA] (PMID 10495789)
- 1,3-dimethylthiourea inhibits the reaction [TNF protein results in increased expression of ICAM1 mRNA] (PMID 10495789)
- 1,3-dimethylthiourea promotes the reaction [Cisplatin results in increased expression of IL6 mRNA] (PMID 23384965)
- 1,3-dimethylthiourea promotes the reaction [Cisplatin results in increased expression of IL6 protein] (PMID 23384965)
- [IL6 gene mutant form co-treated with 1,3-dimethylthiourea] inhibits the reaction [Cisplatin results in increased expression of MT1 mRNA] (PMID 23384965)
- [IL6 gene mutant form co-treated with 1,3-dimethylthiourea] inhibits the reaction [Cisplatin results in increased expression of MT2 mRNA] (PMID 23384965)
- 1,3-dimethylthiourea promotes the reaction [Cisplatin results in increased expression of NFE2L2 mRNA] (PMID 23384965)
- 1,3-dimethylthiourea inhibits the reaction [Puromycin Aminonucleoside results in increased expression of POLB protein] (PMID 17035936)
- 1,3-dimethylthiourea inhibits the reaction [Cisplatin results in increased expression of TNF mRNA] (PMID 15701814, 23384965)
- 1,3-dimethylthiourea inhibits the reaction [Lipopolysaccharides results in increased expression of TNF protein] (PMID 15795323)
- 1,3-dimethylthiourea inhibits the reaction [Puromycin Aminonucleoside results in increased expression of TRP53 protein] (PMID 17035936)

Effects on cell and tissue processes:
- 1,3-dimethylthiourea inhibits the reaction [lead acetate results in increased positive regulation of Fas signaling pathway], in Erythrocytes (PMID 22033380)
- 1,3-dimethylthiourea inhibits the reaction [lead acetate results in increased protein transport into plasma membrane raft], in Erythrocytes (PMID 22033380)
